Relations of Homo sapiens IGKV1-13 in Comparative Toxicogenomics Database, through Pathway Commons

IGKV1-13 is affected by ivermectin [PMID 32959892].